MNXR143217: Mannose inositol P 2 ceramide ceramide 3 24C phospholipase C

Reaction: Mannose inositol P 2 ceramide ceramide 3 24C (yeast specific) + 100 H2O = 100 Ceramide 3 Phytosphingosinen C240OH + 100 Mannose inositol P 2
Not balanced or not checked.
Compounds:
- Mannose inositol P 2 ceramide ceramide 3 24C (yeast specific) (MNXM19195; biggM:mip2c324_SC)
- H2O (WATER; mnx:WATER), H2O, charge 0, SMILES [H]O[H]
- Ceramide 3 Phytosphingosinen C240OH (MNXM5080; biggM:cer3_24)
- Mannose inositol P 2 (MNXM5816; biggM:man2mi1p__D)

The same reaction in each source database:
- BiGG MIP2C324PLC_SC (Mannose inositol P 2 ceramide ceramide 3 24C phospholipase C): H+ + Ceramide 3  Phytosphingosinen C240OH  C42H85NO5 + Mannose  inositol P 2 C18H31O22P2 = H2O H2O + 0.01 Mannose  inositol P 2 ceramide  ceramide 3  24C   yeast specific C6000H11500N100O2600P200
